Biotin biosynthesis in Campylobacter jejuni subsp. jejuni serotype O:23/36 (strain 81-176)

Class: Cofactor biosynthesis

Sub-pathway: biotin from 7,8-diaminononanoate
Step 1 of 2: ATP-dependent dethiobiotin synthetase BioD, gene bioD (CJJ81176_0330), UniProt A1VY27, EC 6.3.3.3
  (7R,8S)-7,8-diammoniononanoate + CO2 + ATP = (4R,5S)-dethiobiotin + ADP + phosphate + 3 H(+) [RHEA:15805]
  Cofactors: Mg(2+)
  Location: Cytoplasm
  Evidence for the pathway: by sequence model
Step 2 of 2: Biotin synthase, gene bioB (CJJ81176_1677), UniProt A1W1T3, EC 2.8.1.6
  (4R,5S)-dethiobiotin + (sulfur carrier)-SH + 2 reduced [2Fe-2S]-[ferredoxin] + 2 S-adenosyl-L-methionine = (sulfur carrier)-H + biotin + 2 5'-deoxyadenosine + 2 L-methionine + 2 oxidized [2Fe-2S]-[ferredoxin] [RHEA:22060]
  Cofactors: [4Fe-4S] cluster, [2Fe-2S] cluster
  Function: Catalyzes the conversion of dethiobiotin (DTB) to biotin by the insertion of a sulfur atom into dethiobiotin via a radical-based mechanism.
  Evidence for the pathway: by sequence model
